Ortholog: uncharacterized protein
KEGG ortholog K09946

Genes in model organisms:
* Escherichia coli K-12 MG1655: yegP
* Pseudomonas aeruginosa PAO1: PA0329
